Organism: Homo sapiens
Source: CORUM
Cell line: HEK293T cells
Purification: coimmunoprecipitation
Reference: PMID 15721239

Subunits (2):
- GRIN1 (glutamate ionotropic receptor NMDA type subunit 1): Glutamate receptor ionotropic, NMDA 1
- TIAM1 (TIAM Rac1 associated GEF 1): Rho guanine nucleotide exchange factor TIAM1

Complex: GRIN1-TIAM1 complex
Tiam1 interacts with the NMDA receptor and is phosphorylated in a calcium-dependent manner in response to NMDA receptor stimulation.
Functions: cell morphogenesis; NMDA glutamate receptor activity; cell growth; neuron differentiation
Drugs: Both memantine and ketamine inhibit NMDARs by occupying the NMDAR's ion channel and occluding current flow. Both drugs are open channel blockers: when the channel is closed, the drugs have little or no ability to enter an unblocked channel or to unbind after blocking the channel. Both drugs exhibit voltage dependence, entering the channel more quickly, leaving the channel more slowly, and inhibiting more effectively as a cell's membrane potential is hyperpolarized (PMID: 25462293).
